Curated chemical-gene interactions, Comparative Toxicogenomics Database
Organism: Homo sapiens

The compound results in decreased expression of protein:
- PPARA, RXRA (PMID 15585952)

The compound affects the localization of protein:
- AHR (PMID 22287322)

The compound results in increased expression of mRNA:
- CYP1A1 (PMID 22287322)

Interactions in context:
- [the compound affects the localization of AHR protein] promotes the reaction [AHR protein binds to ARNT protein] (PMID 22287322)
- [the compound affects the localization of AHR protein] which results in increased expression of CYP1A1 mRNA (PMID 22287322)
- the compound binds to and results in increased activity of AHR protein (PMID 15585952)
- NR1I3 protein promotes the reaction [the compound results in increased expression of CYP1A1 mRNA] (PMID 22287322)

Compound: sudan III (MeSH C033006)
